LETM1 (leucine zipper-EF-hand containing transmembrane protein 1)
Signalling relations curated in SPIKE. Organism: Homo sapiens.

- Interacts with: MCC (Y2H) [PMID 17145710]; SGK1 (Y2H) [PMID 17145710]